Organism: Staphylococcus carnosus subsp. carnosus TM300
Source: RegPrecise 3
Regulator type: RNA regulatory element
Size: 15 genes in 5 operons
Method: comparative genomics reconstruction; positions are relative to the first gene's start codon

Regulated operons:
- tenA-thiD-thiM-thiE. Element: ATAAAATTGCTAGGG... at -165 (score 73.3). Genes: tenA (Sca_1596): 4-amino-5-aminomethyl-2-methylpyrimidine hydrolase TenA; thiD (Sca_1595): Phosphomethylpyrimidine kinase (EC 2.7.4.7); thiM (Sca_1594): Hydroxyethylthiazole kinase (EC 2.7.1.50); thiE (Sca_1593): Thiamin-phosphate pyrophosphorylase (EC 2.5.1.3).
- thiC-thiC. Element: TTCATTGCTAGGGGT... at -280 (score 71.5). Genes: thiC (Sca_0594): Phosphomethylpyrimidine synthase ThiC; thiC (Sca_0595): Phosphomethylpyrimidine synthase ThiC.
- ykoE-ykoD-ykoC. Element: TAGAAAGCACTAGGG... at -209 (score 77.2). Genes: ykoE (Sca_0700): Substrate-specific component YkoE of thiamin-regulated ECF transporter for HydroxyMethylPyrimidine; ykoD (Sca_0699): Duplicated ATPase component YkoD of energizing module of thiamin-regulated ECF transporter for HydroxyMethylPyrimidine; ykoC (Sca_0698): Transmembrane component YkoC of energizing module of thiamin-regulated ECF transporter for HydroxyMethylPyrimidine.
- oarX. Element: ATACGCACTAGGGGT... at -206 (score 81.3). Genes: oarX (Sca_2279): Thiamin-related 3-oxoacyl-[acyl-carrier protein] reductase OarX.
- thiE-thiO-thiS-thiG-thiF. Element: AAGTCCACTGGAAGT... at -280 (score 78.7). Genes: thiE (Sca_2076): Thiamin-phosphate pyrophosphorylase (EC 2.5.1.3); thiO (Sca_2077): Glycine oxidase ThiO (EC 1.4.3.19); thiS (Sca_2078): Sulfur carrier protein ThiS; thiG (Sca_2079): Thiazole synthase; thiF (Sca_2080): Sulfur carrier protein adenylyltransferase ThiF.

Regulon: TPP regulon
Biological process: Thiamine biosynthesis
Effector: Thiamine pyrophosphate
Regulator family: RF00059
Regulog: TPP - Staphylococcaceae
